Protoanemonin
KEGG compound C07090
Also called: 4-Methylenebut-2-en-4-olide; cis-4-Methylenebut-2-en-4-olide

Properties
  Formula: C5H4O2
  Exact mass: 96.0211
  Mol weight: 96.08

Reactions
  3-Chloro-cis,cis-muconate <=> Protoanemonin + Hydrochloric acid + CO2 (R05390, EC 5.5.1.1)
  Protoanemonin + H2O <=> cis-Acetylacrylate (R05510, EC 3.1.1.45)

Pathways
  Chlorocyclohexane and chlorobenzene degradation (map00361)
  Microbial metabolism in diverse environments (map01120)

Classification
  Phytochemical compounds > Others > Others > Others
  Natural toxins > Phytotoxins > Others > Others

Cross-references
  CAS: 108-28-1
  PubChem: 9301
  KNApSAcK: C00000301
  NIKKAJI: J10.112E
